Organism: Homo sapiens
Source: CORUM
Purification: anti tag coimmunoprecipitation; cosedimentation through density gradient
Reference: PMID 11238380

Subunits (9):
- SMARCB1 (SWI/SNF related BAF chromatin remodeling complex subunit B1): SWI/SNF-related matrix-associated actin-dependent regulator of chromatin subfamily B member 1
- ACTL6A (actin like 6A): Actin-like protein 6A
- SMARCA2 (SWI/SNF related BAF chromatin remodeling complex subunit ATPase 2): Probable global transcription activator SNF2L2
- ARID1A (AT-rich interaction domain 1A): AT-rich interactive domain-containing protein 1A
- SMARCE1 (SWI/SNF related BAF chromatin remodeling complex subunit E1): SWI/SNF-related matrix-associated actin-dependent regulator of chromatin subfamily E member 1
- SMARCC1 (SWI/SNF related BAF chromatin remodeling complex subunit C1): SWI/SNF complex subunit SMARCC1
- SMARCC2 (SWI/SNF related BAF chromatin remodeling complex subunit C2): SWI/SNF complex subunit SMARCC2
- PRMT5 (protein arginine methyltransferase 5): Protein arginine N-methyltransferase 5
- SMARCD1 (SWI/SNF related BAF chromatin remodeling complex subunit D1): SWI/SNF-related matrix-associated actin-dependent regulator of chromatin subfamily D member 1

Complex: Brm-associated complex
In a following paper (PMID:14559996) p66 has been identified as PRMT5. Since the authors did not specify SMARCD, we used isoform SMARCD1.
Synonyms: BRM containing SWI/SNF remodeling complex
Functions: DNA binding; nucleus; DNA topological change; regulation of DNA-templated transcription; protein methylation; chromosome organization; regulation of RNA biosynthetic process
